Ly6k (MGI:MGI:1923736)
GO-CAM causal activity model. Organism: Mus musculus.

Annotated activities:
- Ly6k acts causally upstream of or within flagellated sperm motility [PMID 24501175]
- Ly6k acts causally upstream of or within binding of sperm to zona pellucida [PMID 24501175]
- Ly6k has protein binding; input Tex101 [PMID 24501175]
- Ly6k has protein binding; input Adam3 [PMID 24501175]
Other statements:
- Ly6k (located in cell surface (part of male germ cell)) [PMID 20920470]
- Ly6k (located in cell surface (part of plasma cell)) [PMID 18372042]
- Ly6k (located in cytoplasm (part of male germ cell)) [PMID 20920470]